SREBF1 (sterol regulatory element binding transcription factor 1)
Homo sapiens, HTRIdb

Content: experimentally verified transcription factor binding to human genes, grouped by technique and paper

Chromatin Immunoprecipitation, PMID 19323650 (1):
CASP7

Electrophoretic Mobility Shift Assay, PMID 10393213 (1):
CETP

Electrophoretic Mobility Shift Assay, PMID 14747281 (1):
HK2

Electrophoretic Mobility Shift Assay, PMID 20980003 (1):
LRP1
